Antibiotic JI-20Ba <=> Gentamicin C2a
KEGG reaction R11303

## Equation
Antibiotic JI-20Ba <=> Gentamicin C2a

## Compounds
Antibiotic JI-20Ba (C21269, C20H41N5O9)
Gentamicin C2a (C21270, C20H41N5O7)

## Substrate-product pairs
Antibiotic JI-20Ba / Gentamicin C2a (RC03411)

## Pathways
Neomycin, kanamycin and gentamicin biosynthesis (map00524)
Biosynthesis of secondary metabolites (map01110)

## Orthologs
aminoglycoside phosphotransferase (genP, gntI, K20598)

## Comment
incomplete reaction
3'-phosphorylation + 3',4'-bisdehydroxylation
